Ardeparin Action Pathway (SMP0000275, PW000297)

Organism: Homo sapiens
Category: Metabolite Pathway / Drug Action

Description:
Ardeparin, trade name Normiflo, is low molecular weight heparin with anticoagulant effects used to prevent thrombosis. Ardeparin binds and increases antithrombin III activity and inactivates thrombin, factor Xa and coagulation factors XIIa, XIa, plasmin and kallikrein to prevent clot formation. In addition, heparin cofactor II is bound by ardeparin to inhibit thrombin. Plasma proteins have a smaller affinity for low molecular weight heparins than unfractionated heparin. Low molecular weight heparins also don't undergo the rapid degradation of unfractionated heparins. These properties increase ardeparin's bioavailability and give a more predictable anticoagulant activity.

Steps:
1. Coagulation factor V (F5) => Coagulation factor V (F5) (the change is not specified); enzyme: Prothrombin (F2); EC 3.4.21.5; in Extracellular Space
2. Coagulation factor VIII (F8) => Coagulation factor VIII (F8) (the change is not specified); enzyme: Prothrombin (F2); EC 3.4.21.5; in Extracellular Space
3. Coagulation factor X (F10) => Coagulation factor X (F10) (the change is not specified); enzyme: Tenase complex (F8, F9), Tissue factor:Coagulation factor VIIa (F7, F3); EC 3.4.21.22; in Extracellular Space
4. Prothrombin (F2) => Prothrombin (F2) (the change is not specified); in Extracellular Space
5. Coagulation factor XI (F11) => Coagulation factor XI (F11) (the change is not specified); enzyme: Coagulation factor XII (F12); EC 3.4.21.38
6. Coagulation factor IX (F9) => Coagulation factor IX (F9) (the change is not specified); enzyme: Coagulation factor XI (F11); EC 3.4.21.27; in Extracellular Space
7. Plasminogen (PLG) => Plasminogen (PLG) (the change is not specified); enzyme: Tissue-type plasminogen activator (PLAT); EC 3.4.21.68; in Extracellular Space
8. Fibrinogen (FGA, FGB, FGG) => Fibrin (loose) (FGA, FGB, FGG); enzyme: Prothrombin (F2); EC 3.4.21.5; in Extracellular Space
9. Fibrin (loose) (FGA, FGB, FGG) => Fibrin (mesh) (FGA, FGB, FGG); enzyme: Coagulation factor XIIIa (F13B, F13A1); EC 2.3.2.13; in Extracellular Space
10. Fibrin (mesh) (FGA, FGB, FGG) => Fibrin degradation products (FGA, FGB, FGG); enzyme: Plasminogen (PLG); EC 3.4.21.7; in Extracellular Space
11. Precursors of Prothrombin and coagulation factors VII, IX, ad X (F2) => Prothrombin and coagulation factors VII, IX and X (F2); enzyme: Vitamin K-dependent gamma-carboxylase (GGCX); EC 4.1.1.90; in Extracellular Space
12. Transport: Prothrombin and coagulation factors VII, IX and X (F2) => Prothrombin and coagulation factors VII, IX and X (F2)
13. Vitamin K1 2,3-epoxide => Reduced Vitamin K (phylloquinone); enzyme: Vitamin K epoxide reductase complex subunit 1 (VKORC1); EC 1.1.4.1
14. Reduced Vitamin K (phylloquinone) => Vitamin K1 2,3-epoxide; enzyme: Vitamin K-dependent gamma-carboxylase (GGCX); EC 4.1.1.90

Regulation:
Activation (+): Collagen alpha-1(I) chain (COL1A1) [Extracellular Space]; Coagulation factor XII (F12) [Extracellular Space]; XII activated to XIIa by Collagen
Activation (+): Coagulation factor XII (F12) [Extracellular Space]; XII activated to XIIa by Plasma kallikrein; Plasma kallikrein (KLKB1) [Extracellular Space]
Activation (+): Coagulation factor XII (F12) [Extracellular Space]; Plasma prekallikrein activated to Plasma kallikrein by XIIa; Plasma kallikrein (KLKB1) [Extracellular Space]; Plasma kallikrein (KLKB1)
Activation (+): Coagulation factor XIII B chain (F13B); Coagulation factor XIIIa (F13B, F13A1); Coagulation factor XIII A chain (F13A1); Coagulation factor XIII A and B activate to Coagulation factor XIIIa
Activation (+): Ardeparin activation of Antithrombin-III; Antithrombin-III (SERPINC1) [Extracellular Space]; Ardeparin [Extracellular Space]
Activation (+): Tissue factor:Coagulation factor VIIa (F7, F3); Coagulation factor VII (F7); Tissue factor (F3); Activate Coagulatin factor VII to VIIa by binding to Tissue Factor

Linked pathways:
XII activated to XIIa by Collagen; XII activated to XIIa by Plasma kallikrein; Plasma prekallikrein activated to Plasma kallikrein by XIIa; Ardeparin activation of Antithrombin-III; Activate Coagulatin factor VII to VIIa by binding to Tissue Factor; Coagulation factor XIII A and B activate to Coagulation factor XIIIa

Proteins:
Coagulation factor V (F5, P12259); Antithrombin-III (SERPINC1, P01008); Fibrinogen gamma chain (FGG, P02679); Coagulation factor VIII (F8, P00451); Coagulation factor IX (F9, P00740); Tissue factor (F3, P13726); Collagen alpha-1(I) chain (COL1A1, P02452); Plasminogen (PLG, P00747); Coagulation factor X (F10, P00742); Vitamin K epoxide reductase complex subunit 1 (VKORC1, Q9BQB6); Coagulation factor VII (F7, P08709); Coagulation factor XII (F12, P00748); Coagulation factor XIII A chain (F13A1, P00488); Precursors of Prothrombin and coagulation factors VII, IX, ad X (F2, P00734); Prothrombin and coagulation factors VII, IX and X (F2, P00734); Coagulation factor XI (F11, P03951); Prothrombin (F2, P00734); Plasma kallikrein (KLKB1, P03952); Tissue-type plasminogen activator (PLAT, P00750); Coagulation factor XIII B chain (F13B, P05160); Fibrinogen alpha chain (FGA, P02671); Fibrinogen beta chain (FGB, P02675); Vitamin K-dependent gamma-carboxylase (GGCX, P38435)

Metabolites:
Ardeparin; Reduced Vitamin K (phylloquinone); Vitamin K1 2,3-epoxide

References:
PMID 18520712, PMID 12173205, PMID 10363865, PMID 6298709, PMID 6572945, PMID 8476848, PMID 2888762, PMID 15372022, PMID 3754331, PMID 9443882, PMID 2843432, PMID 2339700, PMID 3521732, PMID 11031105